PLIN3 (perilipin 3)
Signalling relations curated in SPIKE. Organism: Homo sapiens.

Interacts with: PRAF2 [PMID 15757671]; SMAD2 (Y2H) [PMID 15231748]; RAB9A (IP) [PMID 16189514]; TBPL1 (IP) [PMID 16169070]; RHOBTB3 [PMID 19490898]